EC 4.1.1.36: phosphopantothenoylcysteine decarboxylase (BRENDA)
Reaction: N-[(R)-4'-phosphopantothenoyl]-L-cysteine = pantotheine 4'-phosphate + CO2
Class: Lyases > Carbon-carbon lyases > Carboxy-lyases
Synonyms: 4'-Phospho-N-(D-pantothenoyl)-L-cysteine carboxy-lyase, 4'-phosphopantothenoyl-cysteine decarboxylase, 4'-Phosphopantothenoyl-L-cysteine decarboxylase, 4'-phosphopantothenoylcysteine decarboxylase, 4'-Phosphopantotheoylcysteine decarboxylase, 4’-phosphopantothenoylcysteine decarboxylase, At3g18030, AtHAL3a, CoaBC, CoaC, decarboxylase AtHAL3a, Decarboxylase, phosphopantothenoylcysteine, Dfp, dfp flavoprotein, flavoprotein AtHal3a, HAL3A, N-((R)-4-phosphopantothenoyl)-L-cysteine carboxy-lyase, NtHAL3, P-PaCysSH decarboxylase, PCC, Phosphopantothenoylcysteine decarboxylase, PPC, PPC decarboxylase, PPC-DC, PPC-decarboxylase, PPCDC
BRENDA pathways: coenzyme A metabolism
KEGG pathways: Pantothenate and CoA biosynthesis
MetaCyc pathways: coenzyme A biosynthesis I (bacteria); coenzyme A biosynthesis II (eukaryotic); coenzyme A biosynthesis III (archaea)

Brown, G.M. The metabolism of pantothenic acid (1959), J. Biol. Chem., 234, 370-378.
Organisms: Escherichia coli, Morganella morganii, Rattus norvegicus
Substrates and products: N-((R)-4-Phosphopantothenoyl)-L-Cys -> Pantotheine 4-phosphate + CO2 [Escherichia coli, Rattus norvegicus, Morganella morganii]
Source tissue: kidney [Rattus norvegicus]; liver [Rattus norvegicus]

Abiko, Y. Investigations on pantothenic acid and its related compounds (1967), J. Biochem., 61, 300-308.
Organisms: Rattus norvegicus
Substrates and products: pantothenylcysteine is decarboxylated; N-((R)-4-Phosphopantothenoyl)-L-Cys -> Pantotheine 4-phosphate + CO2
Metals and ions: Mg2+ has no effect
Inhibitors (-): ATP (reversed by equimolar amount of semicarbazide); no effect of ADP and AMP; pantotheine 4-phosphate (competitive product inhibition); pyridoxal (reversed by equimolar amount of semicarbazide); pyridoxal 5'-phosphate (reversed by equimolar amount of semicarbazide); UTP (reversed by equimolar amount of semicarbazide)
KM: 0.133-0.15 mM for phosphopantothenoyl-L-Cys
Specific activity: 0.03 µmol/min/mg
Source tissue: liver
pH optimum: 8

Scandurra, R.; Barboni, E.; Granata, F.; Pensa, B.; Costa, M. Pantothenoylcysteine-4'-phosphate decarboxylase from horse liver (1974), Eur. J. Biochem., 49, 1-9.
Organisms: Bos taurus, Equus caballus, Oryctolagus cuniculus, Rattus norvegicus, Sus scrofa
Substrates and products: N-((R)-4-Phosphopantothenoyl)-L-Cys -> Pantotheine 4-phosphate + CO2 [Rattus norvegicus, Sus scrofa, Bos taurus, Oryctolagus cuniculus]; N-((R)-4-Phosphopantothenoyl)-L-Cys -> Pantotheine 4-phosphate + CO2 (specific for) [Equus caballus]
Activators (+): 2-mercaptoethanol (increases activity) [Equus caballus]; cysteine [Rattus norvegicus]; cysteine (increases activity) [Equus caballus]; DTT (increases activity) [Equus caballus]
Inhibitors (-): 4,4-Bis(dimethylaminodiphenylcarbinol) [Rattus norvegicus]; hydroxylamine [Equus caballus]; iodoacetamide [Equus caballus]; NaBH4 [Equus caballus]; phenylhydrazine [Equus caballus]; pyridoxal 5'-phosphate [Rattus norvegicus]
KM: 1.43 mM for 4-phosphopantothenoyl-L-Cys [Equus caballus]
Specific activity: 0.089 µmol/min/mg [Equus caballus]
Localisation: intracellular (not bound to any cellular structure) [Equus caballus]
Source tissue: heart [Sus scrofa, Bos taurus, Equus caballus]; kidney [Rattus norvegicus, Sus scrofa, Bos taurus, Oryctolagus cuniculus, Equus caballus]; liver [Rattus norvegicus, Sus scrofa, Bos taurus, Oryctolagus cuniculus, Equus caballus]; muscle [Sus scrofa, Bos taurus, Equus caballus]
pH optimum: 7.6 [Equus caballus]
pH range: 6-9.5 (pH 9.5: 75% of optimal activity, pH 6: 23% of optimal activity) [Equus caballus]
Storage: stable for at least 2 months if frozen as diluted solution, less than 1 mg/ml, or concentrated solution, 1-10 mg/ml [Equus caballus]

Abiko, Y. Pantothenic acid and coenzyme A: phosphopantothenoylcysteine decarboxylase from rat liver [4'-phospho-N-(D-pantothenoyl)-L-cysteine carboxy-lyase, EC 4.1.1.36] (1970), Methods Enzymol., 18, 354-364.
Organisms: Rattus norvegicus
Substrates and products: alpha-Carboxy-CoA -> ? (at low rate); Dephospho-alpha-carboxy-CoA -> ? (at low rate); pantothenylcysteine is decarboxylated; N-((R)-4-Phosphopantothenoyl)-L-Cys -> Pantotheine 4-phosphate + CO2
Metals and ions: Mg2+ has no effect
Activators (+): cysteine; GSH (activates)
Inhibitors (-): ATP (reversed by equimolar amount of semicarbazide); no effect of ADP and AMP; pantotheine 4-phosphate (competitive product inhibition); pyridoxal; pyridoxal 5'-phosphate; UTP
KM: 0.133-0.15 mM for phosphopantothenoyl-L-Cys
Specific activity: 0.03 µmol/min/mg
Source tissue: liver
pH optimum: 8

Brohn, F.H.; Trager, W. Coenzyme A requirement of malaria parasites: enzymes of coenzyme A biosynthesis in normal duck erythrocytes and erythrocytes infected with Plasmodium lophurae (1975), Proc. Natl. Acad. Sci. USA, 72, 2456-2458.
Organisms: Anas platyrhynchos, no activity in Plasmodium lophurae
Substrates and products: N-((R)-4-Phosphopantothenoyl)-L-Cys -> Pantotheine 4-phosphate + CO2 [Anas platyrhynchos]
Source tissue: erythrocyte (normal and infected with Plasmodium lophurae) [Anas platyrhynchos]

Scandurra, R.; Moriggi, M.; Consalvi, V.; Politi, L. Phosphopantothenoylcysteine decarboxylase from horse liver [4'-phospho-N-(D-pantothenoyl)-L-cysteine carboxy-lyase, EC 4.1.1.36] (1979), Methods Enzymol., 62, 245-248.
Organisms: Equus caballus
Substrates and products: N-((R)-4-Phosphopantothenoyl)-L-Cys -> Pantotheine 4-phosphate + CO2
Activators (+): 2-mercaptoethanol (increases activity); cysteine (increases activity); DTT (increases activity); pyruvate (covalently bound, involved in catalytic activity); Urea (0.2-0.5 M, increases activity)
Inhibitors (-): hydroxylamine; iodoacetamide; NaBH4; phenylhydrazine
KM: 1.43 mM for 4-phosphopantothenoyl-L-Cys
Specific activity: 0.089 µmol/min/mg
Source tissue: liver
Storage: -20°C, stable for at least 2 months

Nishimura, N.; Kakimoto, T.; Chibata, I. Mechanism of coenzyme A biosynthesis by Sarcina lutea (1983), J. Ferment. Technol., 61, 95-99.
Organisms: Micrococcus luteus
Natural substrates and products: N-((R)-4-Phosphopantothenoyl)-L-Cys -> ? (enzyme is involved in coenzyme A biosynthesis)
Substrates and products: N-((R)-4-Phosphopantothenoyl)-L-Cys -> Pantotheine 4-phosphate + CO2
Source tissue: cell culture (activity reaches maximal levels in the early stationary phase)

Aberhart, D.J.; Ghoshal, P.K.; Cotting, J.A.; Russell, D.J. Coenzyme A biosynthesis: Steric course of 4'-phosphopantothenoyl-L-cysteine decarboxylase (1985), Biochemistry, 24, 7178-7182.
Organisms: Rattus norvegicus
Reaction and mechanism: N-[(R)-4'-phosphopantothenoyl]-L-cysteine = pantotheine 4'-phosphate + CO2 (stereochemistry and mechanisms)
Substrates and products: N-((R)-4-Phosphopantothenoyl)-L-Cys -> Pantotheine 4-phosphate + CO2
Source tissue: kidney
Purification: partial

Scandurra, R.; Politi, L; Santoro, L.; Consalvi, V. Covalently bound pyruvate in phosphopantothenoylcysteine decarboxylase from horse liver (1987), FEBS Lett., 212, 79-82.
Organisms: Equus caballus
Substrates and products: N-((R)-4-Phosphopantothenoyl)-L-Cys -> Pantotheine 4-phosphate + CO2
Activators (+): pyruvate (covalently bound through an ester linkage to the enzyme)
Source tissue: liver

Yang, H.; Abeles, R.H. Purification and properties of Escherichia coli 4'-phosphopantothenoylcysteine decarboxylase: presence of covalently bound pyruvate (1987), Biochemistry, 26, 4076-4081.
Organisms: Escherichia coli
Substrates and products: N-((R)-4-Phosphopantothenoyl)-L-Cys -> Pantotheine 4-phosphate + CO2
Inhibitors (-): hydroxylamine; KCN; phenylhydrazine; pyridoxal; pyridoxal 5'-phosphate
KM: 0.9 mM for 4-phosphopantothenoyl-L-Cys
Specific activity: 0.6 µmol/min/mg
Subunits: x * 35000, SDS-PAGE
Molecular weight: 35000 Da (x * 35000, SDS-PAGE); 146000 Da (gel filtration)
pH optimum: 7.5-7.7

Scandurra, R.; Consalvi, V.; Politi, L.; Gallina, C. Functional residues at the active site of horse liver phosphopantothenoylcysteine decarboxylase (1988), FEBS Lett., 231, 192-196.
Organisms: Equus caballus
Substrates and products: N-((R)-4-Phosphopantothenoyl)-L-Cys -> Pantotheine 4-phosphate + CO2
Inhibitors (-): Diketene (irreversibly inactivated by N-acetoacetylation with diketene following a pseudo-first order kinetics, substrate protects)
Source tissue: liver
Oxidation stability: histidine photo-oxidation with methylene blue or rose bengal causes total loss of activity

Manoj, N.; Strauss, E.; Begley, T.P.; Ealick, S.E. Structure of human phosphopantothenoylcysteine synthetase at 2.3 A resolution (2003), Structure, 11, 927-936.
Organisms: Homo sapiens
Protein: human
Subunits: homodimer
Names used: PPC

Manoj, N.; Ealick, S.E. Unusual space-group pseudosymmetry in crystals of human phosphopantothenoylcysteine decarboxylase (2003), Acta Crystallogr. Sect. D, 59, 1762-1766.
Organisms: Homo sapiens
Protein: human
Natural substrates and products: N-[(R)-4'-phosphopantothenoyl]-L-cysteine -> pantotheine 4'-phosphate + CO2 (essential enzyme in the biosynthesis of coenzyme A)
Substrates and products: N-[(R)-4'-phosphopantothenoyl]-L-cysteine -> pantotheine 4'-phosphate + CO2
Crystal structure: space group R3, 4 monomers per asymmetric unit
Cloning: cloned and expressed in Escherichia coli
Purification: recombinant enzyme
Names used: PPC

Strauss, E.; Begley, T.P. Stereochemical studies on phosphopantothenoylcysteine decarboxylase from Escherichia coli (2003), Bioorg. Med. Chem. Lett., 13, 339-342.
Organisms: Escherichia coli
Natural substrates and products: N-[(R)-4'-phosphopantothenoyl]-L-cysteine -> pantotheine 4'-phosphate + CO2 (biosynthesis of coenzyme A)
Substrates and products: N-[(R)-4'-phosphopantothenoyl]-L-cysteine -> pantotheine 4'-phosphate + CO2 (activity is fused with another enzyme bearing phosphopantothenoylcysteine synthetase activity to form a bifunctional enzyme, CoABC)
Cofactors: flavin (flavoenzyme)
Variants: H90N (constructed by sequential polymerase chain reaction)
Molecular weight: 110000 Da (gel filtration)
Names used: CoaBC; PPC-DC

Strauss, E.; Begley, T.P. Mechanistic studies on phosphopantothenoylcysteine decarboxylase (2001), J. Am. Chem. Soc., 123, 6449-6450.
Organisms: Escherichia coli
Natural substrates and products: N-[(R)-4'-phosphopantothenoyl]-L-cysteine -> pantotheine 4'-phosphate + CO2
Cofactors: flavin (flavoprotein)
Names used: CoaBC; Dfp; PPC-DC

Kupke, T.; Hernandez-Acosta, P.; Steinbacher, S.; Culianez-Macia, F.A. Arabidopsis thaliana flavoprotein AtHAL3a catalyzes the decarboxylation of 4'-phosphopantothenoylcysteine to 4'-phosphopantetheine, a key step in coenzyme A biosynthesis (2001), J. Biol. Chem., 276, 19190-19196.
Organisms: Arabidopsis thaliana, Escherichia coli
Protein: HAL3A (Q9SWE5) [Arabidopsis thaliana]
Natural substrates and products: (R)-4'-phospho-N-pantothenoylcysteine -> 4'-phosphopantetheine + CO2 [Escherichia coli]; N-[(R)-4'-phosphopantothenoyl]-L-cysteine -> pantotheine 4'-phosphate + CO2 (key step in coenzyme A biosynthesis) [Arabidopsis thaliana]; N-[(R)-4'-phosphopantothenoyl]-L-cysteine -> pantotheine 4'-phosphate + CO2 (key step in coenzyme A biosynthestic pathway) [Escherichia coli]
Substrates and products: N-[(R)-4'-phosphopantothenoyl]-L-cysteine -> pantotheine 4'-phosphate + CO2 [Escherichia coli, Arabidopsis thaliana]
Cofactors: flavin (flavoprotein) [Escherichia coli]
Variants: C158A (constructed by sequential polymerase chain reaction) [Escherichia coli]; H90N (exchange leads to complete inactivation of the enzyme) [Arabidopsis thaliana]
Names used: Dfp [Escherichia coli]; flavoprotein AtHal3a [Arabidopsis thaliana]

Kupke, T. Molecular characterization of the 4'-phosphopantothenoylcysteine decarboxylase domain of bacterial Dfp flavoproteins (2001), J. Biol. Chem., 276, 27597-27604.
Organisms: Escherichia coli
Natural substrates and products: N-[(R)-4'-phosphopantothenoyl]-L-cysteine -> pantotheine 4'-phosphate + CO2 (key step in coenzyme A biosynthesis)
Substrates and products: N-[(R)-4'-phosphopantothenoyl]-L-cysteine -> pantotheine 4'-phosphate + CO2
Cofactors: flavin (flavin-containing Cys decarboxylase)
Variants: A17D (site-directed mutagenesis); G14S (site-directed mutagenesis); G15A (site-directed mutagenesis); I16L (site-directed mutagenesis); K20N (site-directed mutagenesis); K20Q (site-directed mutagenesis)
Subunits: dodecamer (12 * 20100, homododecamer, SDS-PAGE)
Molecular weight: 20100 Da (12 * 20100, homododecamer, SDS-PAGE); 270000 Da (CoAC domain, gel filtration)
Cloning: 5'partof the dfp gene is cloned and overexpressed
Names used: dfp flavoprotein; PPC decarboxylase

Hernandez-Acosta, P.; Schmid, D.G.; Jung, G.; Culianez-Macia, F.A.; Kupke, T. Molecular characterization of the Arabidopsis thaliana flavoprotein AtHAL3a reveals the general reaction mechanism of 4'-phosphopantothenoylcysteine decarboxylases (2002), J. Biol. Chem., 277, 20490-20498.
Organisms: Arabidopsis thaliana
Natural substrates and products: D-pantothenoylcysteine -> pantotheine + CO2 (pantothenoylaminoethenethiol is the intermediate in decarboxylation); N-[(R)-4'-phosphopantothenoyl]-L-cysteine -> pantotheine 4'-phosphate + CO2 (key step in coenzyme A biosynthesis)
Substrates and products: N-[(R)-4'-phosphopantothenoyl]-L-cysteine -> pantotheine 4'-phosphate + CO2
Cofactors: flavin (flavoprotein)
Variants: A174S (site-directed mutagenesis); A174V (site-directed mutagenesis); C175S (site-directed mutagenesis); D177N (site-directed mutagenesis); G179A (site-directed mutagenesis); R95Q (site-directed mutagenesis)
Subunits: trimer
Cloning: expressed in Escherichia coli BL21 (DE3)
Purification: recombinant enzyme
Names used: AtHAL3a

Steinbacher, S.; Hernandez-Acosta, P.; Bieseler, B.; Blaesse, M.; Huber, R.; Culianez-Macia, F.A.; Kupke, T. Crystal structure of the plant PPC decarboxylase AtHAL3a complexed with an ene-thiol reaction intermediate (2003), J. Mol. Biol., 327, 193-202.
Organisms: Arabidopsis thaliana
Protein: HAL3A (Q9SWE5)
Natural substrates and products: N-[(R)-4'-phosphopantothenoyl]-L-cysteine -> pantotheine 4'-phosphate + CO2 (product: step in coenzyme A biosynthesis)
Substrates and products: N-[(R)-4'-phosphopantothenoyl]-L-cysteine -> pantotheine 4'-phosphate + CO2
Cofactors: flavin (flavin-containing cysteine decarboxylase)
Variants: C175S (active site mutant)
Crystal structure: crystal structure of mutant C175S in complex with reaction intermediate pantotheoylaminoethenethiol and FMNH(2)
Names used: decarboxylase AtHAL3a

Strauss, E.; Zhai, H.; Brand, L.A.; McLafferty, F.W.; Begley, T.P. Mechanistic studies on phosphopantothenoylcysteine decarboxylase: trapping of an enethiolate intermediate with a mechanism-based inactivating agent (2004), Biochemistry, 43, 15520-15533.
Organisms: Homo sapiens
Reaction and mechanism: N-[(R)-4'-phosphopantothenoyl]-L-cysteine = pantotheine 4'-phosphate + CO2 (C173 serves as an active site acid in the protonation of the enethiolate intermediate)
Substrates and products: (R)-4'-phospho-N-pantothenoylcysteine -> pantotheine 4'-phosphate + CO2
Inhibitors (-): 4'-phospho-N-(1-mercaptomethyl-cyclopropyl)-pantothenamide (i.e. PPanDELTASH, mechanism-based inhibitor, alkylating C173 residue of enzyme)
Ki: 2.58 mM for 4'-phospho-N-(1-mercaptomethyl-cyclopropyl)-pantothenamide (pH 7.6, 37°C)
KM: 0.118 mM for (R)-4'-phospho-N-pantothenoylcysteine (pH 7.6, 37°C)
kcat: 2.9 s-1 for (R)-4'-phospho-N-pantothenoylcysteine (pH 7.6, 37°C)

Yonamine, I.; Yoshida, K.; Kido, K.; Nakagawa, A.; Nakayama, H.; Shinmyo, A. Overexpression of NtHAL3 genes confers increased levels of proline biosynthesis and the enhancement of salt tolerance in cultured tobacco cells (2004), J. Exp. Bot., 55, 387-395.
Organisms: Nicotiana tabacum
Protein: isozymes NtHal3a, NtHal3b, NtHal3c. NtHal3a relates both to hyper-osmotic stress and sodium ion toxicity, overproduction increases the intracellular ratio of proline
Source tissue: mRNA of isoforms a-c is present in all organs of plant, its amount does not change after treatment with 100 mM NaCl or potassium shortage
Subunits: x * 22800, isozyme NtHal3a, calculated, x * 23000, isozymes NtHal3b and NtHal3c, calculated
Molecular weight: 22800 Da (x * 22800, isozyme NtHal3a, calculated, x * 23000, isozymes NtHal3b and NtHal3c, calculated); 23000 Da (x * 22800, isozyme NtHal3a, calculated, x * 23000, isozymes NtHal3b and NtHal3c, calculated)
pI: 4.99 (isozyme NtHal3a, calculated); 5.51 (isozyme NtHal3b, calculated); 5.61 (isozyme NtHal3c, calculated)
Names used: NtHAL3

Kupke, T.; Schwarz, W. 4-Phosphopantetheine biosynthesis in archaea (2006), J. Biol. Chem., 281, 5435-5444.
Organisms: Methanocaldococcus jannaschii, Methanocaldococcus jannaschii DSM 2661
Substrates and products: N-[(R)-4'-phosphopantothenoyl]-L-cysteine -> pantotheine 4'-phosphate + CO2 [Methanocaldococcus jannaschii, Methanocaldococcus jannaschii DSM 2661]
Cofactors: flavin [Methanocaldococcus jannaschii]
Variants: C54A (comparable activity with that of the wild type enzyme) [Methanocaldococcus jannaschii]; C73A (comparable activity with that of the wild type enzyme) [Methanocaldococcus jannaschii]; C94A (comparable activity with that of the wild type enzyme) [Methanocaldococcus jannaschii]; C96A (comparable activity with that of the wild type enzyme) [Methanocaldococcus jannaschii]; E168A (drastically reduced activity) [Methanocaldococcus jannaschii]; E168D (significantly decreased activity) [Methanocaldococcus jannaschii]; E168K (residual activity) [Methanocaldococcus jannaschii]; H139A/E168K (drastically reduced PPC decarboxylase activity) [Methanocaldococcus jannaschii]; H87A (reduced activity) [Methanocaldococcus jannaschii]; H87N (reduced activity) [Methanocaldococcus jannaschii]
Subunits: homodecamer (10 * 24060, gel filtration) [Methanocaldococcus jannaschii]
Molecular weight: 24060 Da (10 * 24060, gel filtration) [Methanocaldococcus jannaschii]; 242000 Da (gel filtration) [Methanocaldococcus jannaschii]
Cloning: expressed in Escherichia coli strain M15 [Methanocaldococcus jannaschii]
Purification: Ni-NTA resin chromatography and Superdex 200 gel filtration [Methanocaldococcus jannaschii]
Names used: CoaC (part of the bifunctional Dfp protein) [Methanocaldococcus jannaschii]; PPC decarboxylase [Methanocaldococcus jannaschii]

Kumar, P.; Chhibber, M.; Surolia, A. How pantothenol intervenes in coenzyme-A biosynthesis of Mycobacterium tuberculosis (2007), Biochem. Biophys. Res. Commun., 361, 903-909.
Organisms: Mycobacterium tuberculosis
Substrates and products: N-[(R)-4'-phosphopantothenoyl]-L-cysteine -> pantotheine 4'-phosphate + CO2
Cofactors: flavin
Inhibitors (-): 4'-phosphopantothenol
IC50: 0.063 mM for 4'-phosphopantothenol (in 50 mM Tris, 0.2 mM cysteine, 0.2 mM CTP, 0.2 mM dithiothreitol, 0.2 mM MgCl2, at 37°C)
Cloning: expressed in Escherichia coli BL21 (DE3) cells
Purification: Ni-NTA metal-affinity column chromatography
Names used: 4'-phosphopantothenoylcysteine decarboxylase; CoaBC

Rubio, S.; Larson, T.R.; Gonzalez-Guzman, M.; Alejandro, S.; Graham, I.A.; Serrano, R.; Rodriguez, P.L. An Arabidopsis mutant impaired in coenzyme A biosynthesis is sugar dependent for seedling establishment (2006), Plant Physiol., 140, 830-843.
Organisms: Arabidopsis thaliana
Protein: HAL3A (Q9SWE5)
Substrates and products: N-[(R)-4'-phosphopantothenoyl]-L-cysteine -> pantotheine 4'-phosphate + CO2
Cofactors: flavin
Source tissue: seedling
Names used: 4'-phosphopantothenoyl-cysteine decarboxylase; At3g18030; CoaC; HAL3A; PPC decarboxylase; PPCDC

Zhang, N.; Wang, X.; Chen, J. Role of OsHAL3 protein, a putative 4-phosphopantothenoylcysteine decarboxylase in rice (2009), Biochemistry (Moscow), 74, 61-67.
Organisms: Oryza sativa
Protein: japonica cultivar Nipponbare
Natural substrates and products: N-[(R)-4'-phosphopantothenoyl]-L-cysteine -> pantotheine 4'-phosphate + CO2
Variants: D178N (site-directed mutagenesis, Asp 178 is not important for the activity); G180A (site-directed mutagenesis, mutant enzyme has a partly reduced activity)
Cloning: cloned by reverse transcriptase (RT)-PCR using leaf total RNA as template, expression in Escherichia coli K-12
Names used: 4-phosphopantothenoylcysteine decarboxylase; PPC-DC

Sun, S.Y.; Chao, D.Y.; Li, X.M.; Shi, M.; Gao, J.P.; Zhu, M.Z.; Yang, H.Q.; Luan, S.; Lin, H.X. OsHAL3 mediates a new pathway in the light-regulated growth of rice (2009), Nat. Cell Biol., 11, 845-851.
Organisms: Oryza sativa
Natural substrates and products: N-[(R)-4'-phosphopantothenoyl]-L-cysteine -> pantotheine 4'-phosphate + CO2 (the 4-phosphopantothenoylcysteine decarboxylase activity of HAL3 is not associated with its role in cell division)
Names used: 4-phosphopantothenoylcysteine decarboxylase; PCC

Ruiz, A.; Gonzalez, A.; Munoz, I.; Serrano, R.; Abrie, J.A.; Strauss, E.; Arino, J. Moonlighting proteins Hal3 and Vhs3 form a heteromeric PPCDC with Ykl088w in yeast CoA biosynthesis (2009), Nat. Chem. Biol., 5, 920-928.
Organisms: Saccharomyces cerevisiae
Natural substrates and products: N-[(R)-4'-phosphopantothenoyl]-L-cysteine -> pantotheine 4'-phosphate + CO2
Function: physiological function (Hal3 and Vhs3 as moonlighting proteins involved in both CoA biosynthesis and protein phosphatase regulation)
Subunits: heterotrimer (consists of Ykl088w and Hal3/Vhs3 monomers that separately provide two essential catalytic residues)
Cloning: Hal3, Vhs3 and Ykl088w proteins are expressed in Escherichia coli as GST fusion proteins
Names used: Phosphopantothenoylcysteine decarboxylase; PPCDC

Afshar, N.; Argunhan, B.; Bettedi, L.; Szular, J.; Missirlis, F. A recessive X-linked mutation causes a threefold reduction of total body zinc accumulation in Drosophila melanogaster laboratory strains (2013), FEBS Open Bio, 3, 302-304.
Organisms: Drosophila melanogaster
Function: metabolism (phosphopantothenoylcysteine decarboxylase does not affect zinc status through its effects on vitamin B5 (pantothenate) metabolism)

Petrenyi, K.; Molero, C.; Konya, Z.; Erdodi, F.; Arino, J.; Dombradi, V. Analysis of two putative Candida albicans phosphopantothenoylcysteine decarboxylase / protein phosphatase Z regulatory subunits reveals an unexpected distribution of functional roles (2016), PLoS ONE, 11, e0160965 .
Organisms: Candida albicans
Protein: HAL3 (A0A1D8PKD2), CAB3 (Q5A868) (A0A1D8PKD2 i.e. subunit Hal3, Q5A868 i.e. subunit Cab3)
Function: physiological function (both recombinant subunits Hal3 and Cab3 are able to bind and inhibit Candida albicans protein phosphatase Z (Ppz1) as well as its C-terminal catalytic domain with comparable efficiency. Both subunits Hal3 and Cab3 are essential components of phosphopantothenoylcysteine decarboxylase. Expression of Cab3 and Hal3 rescues the cab3 and hal3 vhs3 Saccharomyces cerevisiae mutations, respectively)
Names used: Cab3 (phosphopantothenoylcysteine decarboxylase complex subunit); Hal3 (phosphopantothenoylcysteine decarboxylase complex subunit)